The HOG pathway has two upstream sensors, Sln1 and Sho1, whose signals are integrated by Pbs2 to activate Hog1
New Connections, New Components, Real Dynamics. Joel S. Bader. Sci Signal. ;2(82):pe48-pe48. PMC2892287, F2

The HOG pathway has two upstream sensors, Sln1 and Sho1, whose signals are integrated by Pbs2 to activate Hog1. The Sln1 branch has weak activity, even in the absence of signaling, demonstrated by Macia et al. (). The leaky activity is a feature conferring fast response, rather than a design flaw, and is kept in check by feedback inhibition involving Hog1 through an as-yet-unknown mechanism. The Sho1 branch is also inhibited by negative feedback, discovered by Hao et al. with a hypothesis generated by Bayesian network modeling (). Other researchers have treated the HOG pathway as a black box, characterizing the response of each branch to step function and periodic inputs. The fast-responding Sln1 branch responds proportionally to dose and integrates fast signals. The slow-responding Sho1 branch responds to high doses and slow inputs, but rejects low doses and fast inputs. Blue lines represent data from Macia et al. (), and orange lines represent data from Hao et al. ().
